lipase member K
KEGG ortholog K24215
Symbol: LIPK
EC: 3.1.1.-

## Functional classification
- KEGG Orthology (KO) > Not Included in Pathway or Brite > Unclassified: metabolism > Enzymes with EC numbers

## Genes in model organisms
- Homo sapiens (human): LIPK
- Mus musculus (house mouse): Lipk
- Rattus norvegicus (rat): Lipk

## References
- Toulza E et al. Large-scale identification of human genes implicated in epidermal barrier function. Genome Biol 8:R107 (2007) doi:10.1186/gb-2007-8-6-r107
